E3 ubiquitin ligase: Itch (itchy, E3 ubiquitin protein ligase)
Species: Mus musculus
Database: UbiBrowser, known E3 ligase substrates
Description: E3 family: HECT

Substrates (21):
- Bcl10 (B cell leukemia/lymphoma 10): PMID 22199232
- Bid (BH3 interacting domain death agonist): PMID 22199232
- Cflar (CASP8 and FADD-like apoptosis regulator): PMID 22199232
- Cxcr4 (C-X-C motif chemokine receptor 4): PMID 22199232
- Erbb4 (erb-b2 receptor tyrosine kinase 4): PMID 22199232
- Foxo1 (forkhead box O1): The E3 ubiquitin ligase Itch is required for the differentiation of follicular helper T cells.; PMID 24859451
- Itch (itchy, E3 ubiquitin protein ligase): PMID 22199232
- Jun (Jun proto-oncogene, AP-1 transcription factor subunit): PMID 22199232
- Junb (jun B proto-oncogene, AP-1 transcription factor subunit): PMID 22199232
- Klf10 (Kruppel-like transcription factor 10): PMID 22199232
- Notch1 (notch 1): PMID 22199232
- Nr0b2 (nuclear receptor subfamily 0, group B, member 2): Itch and WWP2 formed a complex and cooperated to enhance TCR-proximal signaling by catalyzing the conjugation of atypical ubiquitin chains to the phosphatase SHP-1 and reducing the association of SHP-1 with the tyrosine kinase Lck; PMID 29925997
- Nr2c2 (nuclear receptor subfamily 2, group C, member 2): The E3 ligase Itch and deubiquitinase Cyld act together to regulate Tak1 and inflammation.; PMID 22057290
- Ocln (occludin): Our mechanistic studies revealed that abnormal reactive oxygen species (ROS) in mutant SOD1-expressing cells induced occludin phosphorylation, which facilitated the subsequent occludin ubiquitination mediated by the E3 ligase ITCH; PMID 33636390
- Rorc (RAR-related orphan receptor gamma): PMID 27322655
- Sirt6 (sirtuin 6): The E3 Ubiquitin Ligase ITCH modulates lipid metabolism impacting on atherosclerosis progression independently from effects on myeloid cells polarization through control of SIRT6 and SREBP2 ubiquitination; PMID 25777360
- Smad2 (SMAD family member 2): PMID 22199232
- Snx9 (sorting nexin 9): PMID 22199232
- Srebf2 (sterol regulatory element binding factor 2): The E3 Ubiquitin Ligase ITCH modulates lipid metabolism impacting on atherosclerosis progression independently from effects on myeloid cells polarization through control of SIRT6 and SREBP2 ubiquitination; PMID 25777360
- Tp63: PMID 22199232
- Trp73 (transformation related protein 73): PMID 22199232
